Pathway: pentose phosphate pathway
Organism: Pan troglodytes (Chimpanzee)

Class: Carbohydrate degradation

Member: Transketolase, gene TKT, UniProt Q5R1W6, EC 2.2.1.1
  D-sedoheptulose 7-phosphate + D-glyceraldehyde 3-phosphate = aldehydo-D-ribose 5-phosphate + D-xylulose 5-phosphate [RHEA:10508]
  Cofactors: Mg(2+), Ca(2+), Mn(2+), Co(2+), thiamine diphosphate
  Function: Catalyzes the transfer of a two-carbon ketol group from a ketose donor to an aldose acceptor, via a covalent intermediate with the cofactor thiamine pyrophosphate (By similarity). Thus, catalyzes the reversible transfer of a two-carbon ketol group from sedoheptulose-7-phosphate to glyceraldehyde-3-phosphate, producing xylulose-5-phosphate and ribose-5-phosphate (By similarity). The phosphate group of the substrate plays a role in stabilizing the substrate-thiamine intermediate while preventing the formation of the reactive enamine intermediate (By similarity). Can also use fructose-6-phosphate as a ketose donor (By similarity).
  Evidence for the pathway: curator inference
